Pelargonidin 3-O-beta-D-sambubioside (cpd31135) in ModelSEED biochemistry

formula C26H28O14, charge 0, mass 565.1557; SMILES [O-]c1cc(O)cc2[o+]c(-c3ccc(O)cc3)c(O[C@@H]3O[C@H](CO)[C@@H](O)[C@H](O)[C@H]3O[C@@H]3OC[C@@H](O)[C@H](O)[C@H]3O)cc12; InChIKey NKUOSFBSKVBOJC-AOBOYTTNSA-N

KEGG C20489

Formed in:
- UDP-xylose + Pelargonidin 3-glucoside <=> UDP + H+ + Pelargonidin 3-O-beta-D-sambubioside (rxn40130)
Consumed in:
- UDP-glucose + Pelargonidin 3-O-beta-D-sambubioside => UDP + H+ + Pelargonidin 5-O-beta-D-glucoside 3-O-beta-D-sambubioside (rxn40133)